ENG
Type: protein
Organism: Homo sapiens
Identifier: P17813
Protein name: Endoglin

Targets:
1. ENG up-regulates the activity of BMP10 by binding. PMID 21737454
2. ENG up-regulates the activity of GDF2 by binding. PMID 21737454